DUMP biosynthesis in Buchnera aphidicola subsp. Baizongia pistaciae (strain Bp)

Class: Pyrimidine metabolism

Sub-pathway: dUMP from dCTP (dUTP route)
Step 1 of 2: dCTP deaminase, gene dcd (bbp_102), UniProt P59464, EC 3.5.4.13
  dCTP + H2O + H(+) = dUTP + NH4(+) [RHEA:22680]
  Evidence for the pathway: by sequence model
Step 2 of 2: Deoxyuridine 5'-triphosphate nucleotidohydrolase, gene dut (bbp_507), UniProt P59408, EC 3.6.1.23
  dUTP + H2O = dUMP + diphosphate + H(+) [RHEA:10248]
  Cofactors: Mg(2+)
  Function: This enzyme is involved in nucleotide metabolism: it produces dUMP, the immediate precursor of thymidine nucleotides and it decreases the intracellular concentration of dUTP so that uracil cannot be incorporated into DNA.
  Evidence for the pathway: by sequence model
